Reaction: octadecanoyl-CoA (MNXM1104352) + 1,2-Diacyl-sn-glycerol (1-(9Z)-octadecenoyl,2-(11Z)-octadecenoyl, 18:1(9Z)/18:1(11Z)) (MNXM145573) = CoA (MNXM727276) + Triacylglycerol (18:1(9Z)/18:1(11Z)/18:0) (MNXM728143)
Not balanced or not checked.
Compounds:
- octadecanoyl-CoA (MNXM1104352; chebi:57394), C39H66N7O17P3S, charge -4, SMILES CCCCCCCCCCCCCCCCCC(=O)SCCNC(=O)CCNC(=O)[C@H](O)C(C)(C)COP(=O)([O-])OP(=O)([O-])OC[C@H]1O[C@@H](N2C=NC3=C2N=CN=C3N)[C@H](O)[C@@H]1OP(=O)([O-])[O-]
- 1,2-Diacyl-sn-glycerol (1-(9Z)-octadecenoyl,2-(11Z)-octadecenoyl, 18:1(9Z)/18:1(11Z)) (MNXM145573; biggM:12dgr1819Z18111Z)
- CoA (MNXM727276; chebi:57287), C21H32N7O16P3S, charge -4, SMILES CC(C)(COP(=O)([O-])OP(=O)([O-])OC[C@H]1O[C@@H](N2C=NC3=C2N=CN=C3N)[C@H](O)[C@@H]1OP(=O)([O-])[O-])[C@@H](O)C(=O)NCCC(=O)NCCS
- Triacylglycerol (18:1(9Z)/18:1(11Z)/18:0) (MNXM728143; biggM:tag1819Z18111Z180)

The same reaction in each source database:
- BiGG: Coenzyme A + Triacylglycerol (18:1(9Z)/18:1(11Z)/18:0) = 1,2-Diacyl-sn-glycerol (1-(9Z)-octadecenoyl,2-(11Z)-octadecenoyl, 18:1(9Z)/18:1(11Z)) + Octadecanoyl-coa

Names: Acyl-CoA: diacylglycerol acyltransferase (18:0)

Source identifiers: BiGG ACOADAGAT1819Z18111Z180
MetaNetX MNXR138008
